OR2T29 (olfactory receptor, family 2, subfamily T, member 29)
Signalling relations curated in SPIKE. Organism: Homo sapiens.

Member of: Olfactory receptors-F2 (family)